GMP biosynthesis in Aliarcobacter butzleri (strain RM4018) (Arcobacter butzleri)

Class: Purine metabolism

Sub-pathway: GMP from XMP (L-Gln route)
Step 1 of 1: GMP synthase [glutamine-hydrolyzing], gene guaA (Abu_0921), UniProt A8ETA7, EC 6.3.5.2
  XMP + L-glutamine + ATP + H2O = GMP + L-glutamate + AMP + diphosphate + 2 H(+) [RHEA:11680]
  Function: Catalyzes the synthesis of GMP from XMP.
  Evidence for the pathway: by sequence model
